trametinib
Type: synthetic organic, approved drug

Targets:
1. mitogen-activated protein kinase kinase 1 [MAP2K1] (inhibitor, inhibition; pIC50 9.0-9.1; human; PMID 21245089, 21523318)
2. mitogen-activated protein kinase kinase 2 [MAP2K2] (inhibitor, inhibition; pIC50 8.7; human; PMID 21523318)